4 steps of The Caregiver Pathway intervention adapted from Watland et al
Effects of The Caregiver Pathway intervention on symptoms of post-intensive care syndrome among family caregivers to critically ill patients: long-term results from a randomized controlled trial. Solbjørg Watland, et al. Intensive Care Med. 2025 Oct 6;51(11). PMC12640315, F1

4 steps of The Caregiver Pathway intervention adapted from Watland et al. [14]
